Automatic matches of the figure's words to Homo sapiens gene names (unchecked): TG, ACACB, ACACA, DROSHA, ACLY, RORC, AKT1, SREBF2, AKT2, AKT3, SREBF1, FASN, HMGCR, CPT1A

Caption: Schematic of hepatic lipid metabolic pathways investigated in this study. Protein kinase B/target of rapamycin/ribsosomal protein S6 (Akt/Tor/S6) pathway components are highlighted in green, key metabolic enzymes in blue and microRNAs are in purple. Circulating metabolites are highlighted in red, while metabolites present within the liver are highlighted in yellow. In all cases, bold letters indicate variables measured in this study. Established functional relationships between measured parameters are based on previous literature (, , ), and question mark symbols indicate predicted interactions. FFA, free fatty acid; srebp1c, sterol regulatory element-binding protein 1c; fasn, fatty acid synthase; acly, ATP citrate lyase; cpt1a, carnitine palmitoyltransferase 1A; hmgcs, hydroxymethylglutaryl-CoA synthase; lxr, liver X receptor; ugt1a3, UDP glucuronosyltransferase family 1 member A3; srebp2, sterol regulatory element-binding protein 2.
Paper: Social status affects lipid metabolism in rainbow trout, Oncorhynchus mykiss. Daniel J. Kostyniuk, et al. Am J Physiol Regul Integr Comp Physiol. 2018 Aug 1;315(2):R241-R255. PMC6139616, Fig. 1
Pathway figure: Hepatic lipid metabolic pathways investigated in this study
